Ift88 (MGI:MGI:98715)
Organism: Mus musculus
Type: Gene Ontology causal activity model

Annotated activities:
- Ift88 has kinesin binding; input Kif17; occurs in retina [physical interaction: PMID 19384852]
- Ift88 acts causally upstream of or within liver development (occurs in liver) [mutant phenotype: PMID 11773599]
- Ift88 acts causally upstream of or within endothelial cell morphogenesis (occurs in cornea endothelium; results in morphogenesis of corneal endothelial cell) [mutant phenotype: PMID 21285373]
- Ift88 acts causally upstream of or within dorsal/ventral pattern formation (occurs in future spinal cord) [mutant phenotype: PMID 15930098]
- Ift88 acts causally upstream of or within non-motile cilium assembly (occurs in keratinocyte) [mutant phenotype: PMID 21703454]
- Ift88 acts causally upstream of or within inner ear receptor cell stereocilium organization (occurs in cochlear duct epithelium) [mutant phenotype: PMID 18066062]
- Ift88 acts causally upstream of or within regulation of protein processing (input Gli3) [mutant phenotype: PMID 15930098, PMID 16254602]
- Ift88 acts causally upstream of or within anterior/posterior pattern specification [mutant phenotype: PMID 12701101]
- Ift88 acts causally upstream of or within embryonic digit morphogenesis [mutant phenotype: PMID 12701101]
- Ift88 acts causally upstream of or within sperm axoneme assembly (occurs in spermatid) [mutant phenotype: PMID 21337470]
- Ift88 acts causally upstream of or within positive regulation of insulin-like growth factor receptor signaling pathway (occurs in preadipocyte) [mutant phenotype: PMID 19596798]
- Ift88 acts causally upstream of or within cilium assembly (occurs in embryonic stem cell) [mutant phenotype: PMID 19654211]
- Ift88 acts causally upstream of or within regulation of odontogenesis of dentin-containing tooth [mutant phenotype: PMID 12701101]
- Ift88 acts causally upstream of or within negative regulation of epithelial cell proliferation [mutant phenotype: PMID 21703454]
- Ift88 acts causally upstream of or within epidermis development (results in development of epidermis) [mutant phenotype: PMID 21703454]
- Ift88 acts causally upstream of or within anterior/posterior pattern specification (occurs in limb) [mutant phenotype: PMID 15930098]
- Ift88 acts causally upstream of or within smoothened signaling pathway (occurs in skin) [mutant phenotype: PMID 21429982]
- Ift88 acts causally upstream of or within spermatid nucleus elongation (occurs in spermatid) [mutant phenotype: PMID 21337470]
- Ift88 acts causally upstream of or within cilium assembly (occurs in kidney inner medulla collecting duct epithelial cell) [mutant phenotype: PMID 21565611]
- Ift88 acts causally upstream of or within non-motile cilium assembly (occurs in limb bud) [mutant phenotype: PMID 16254602]
- Ift88 acts causally upstream of or within smoothened signaling pathway (occurs in embryonic stem cell) [mutant phenotype: PMID 19654211]
- Ift88 acts causally upstream of or within determination of left/right symmetry [mutant phenotype: PMID 10804177]
- Ift88 acts causally upstream of or within eye development (results in development of eye) [genetic interaction: PMID 22228099]
- Ift88 acts causally upstream of or within smoothened signaling pathway [mutant phenotype: PMID 19036983]
- Ift88 acts causally upstream of or within inner ear receptor cell stereocilium organization (occurs in cochlear duct) [genetic interaction: PMID 18066062]
- Ift88 acts causally upstream of or within pancreas development (occurs in pancreas) [mutant phenotype: PMID 11773599]
- Ift88 acts causally upstream of or within negative regulation of epithelial cell proliferation (occurs in epidermis) [mutant phenotype: PMID 21703454]
- Ift88 acts causally upstream of or within spinal cord dorsal/ventral patterning [mutant phenotype: PMID 21761479]
- Ift88 acts causally upstream of or within cilium assembly (occurs in kidney medulla collecting duct epithelial cell) [mutant phenotype: PMID 21289087]
- Ift88 acts causally upstream of or within cardiac muscle cell differentiation (occurs in heart) [mutant phenotype: PMID 19654211]
- Ift88 acts causally upstream of or within epidermal stem cell homeostasis (occurs in skin) [mutant phenotype: PMID 21429982]
- Ift88 acts causally upstream of or within smoothened signaling pathway (occurs in limb) [mutant phenotype: PMID 15930098]
- Ift88 acts causally upstream of or within cardiac muscle cell differentiation [mutant phenotype: PMID 19654211]
- Ift88 acts causally upstream of or within smoothened signaling pathway (occurs in fibroblast) [mutant phenotype: PMID 22228099]
- Ift88 acts causally upstream of or within regulation of fat cell differentiation (occurs in preadipocyte) [mutant phenotype: PMID 19596798]
- Ift88 acts causally upstream of or within kidney development (occurs in metanephros) [mutant phenotype: PMID 11773599]
- Ift88 acts causally upstream of or within regulation of feeding behavior [mutant phenotype: PMID 23599282]
- Ift88 acts causally upstream of or within cochlea development (occurs in cochlea) [genetic interaction: PMID 18066062]
- Ift88 acts causally upstream of or within heart development (results in development of heart) [genetic interaction: PMID 22228099]
- Ift88 acts causally upstream of or within limb development (results in development of limb) [genetic interaction: PMID 22228099]
- Ift88 acts causally upstream of or within cytoplasmic microtubule organization (occurs in keratinocyte) [mutant phenotype: PMID 21703454]
- Ift88 acts causally upstream of or within brain development [mutant phenotype: PMID 19036983]
- Ift88 acts causally upstream of or within animal organ morphogenesis [mutant phenotype: PMID 15226261]
- Ift88 acts causally upstream of or within neural precursor cell proliferation (occurs in dentate gyrus) [mutant phenotype: PMID 18297065]
- Ift88 acts causally upstream of or within telencephalon development [mutant phenotype: PMID 19036983]
- Ift88 acts causally upstream of or within non-motile cilium assembly (occurs in skeletal muscle myoblast) [mutant phenotype: PMID 24927541]
- Ift88 acts causally upstream of or within primary palate development (results in development of primary palate) [genetic interaction: PMID 22228099]
- Ift88 acts causally upstream of or within cardiac septum morphogenesis [mutant phenotype: PMID 19036983]
- Ift88 acts causally upstream of or within forebrain development (occurs in forebrain) [mutant phenotype: PMID 28291836]
- Ift88 acts causally upstream of or within brain development (results in development of brain) [genetic interaction: PMID 22228099]
- Ift88 acts causally upstream of or within heart formation (occurs in heart) [mutant phenotype: PMID 19654211]
- Ift88 acts causally upstream of or within lung vasculature development [mutant phenotype: PMID 19036983]
- Ift88 acts causally upstream of or within nervous system development [mutant phenotype: PMID 19036983]
- Ift88 acts causally upstream of or within forebrain morphogenesis [mutant phenotype: PMID 19036983]
- Ift88 acts causally upstream of or within non-motile cilium assembly (occurs in cornea endothelium; occurs in corneal endothelial cell) [mutant phenotype: PMID 21285373]
- Ift88 acts causally upstream of or within response to fluid shear stress (occurs in aorta; occurs in endothelial cell) [mutant phenotype: PMID 18285569]
- Ift88 acts causally upstream of or within Notch signaling pathway (occurs in keratinocyte) [mutant phenotype: PMID 21703454]
- Ift88 acts causally upstream of or within lung development [mutant phenotype: PMID 19036983]
- Ift88 acts causally upstream of or within intracellular protein localization [mutant phenotype: PMID 22228099]
- Ift88 has protein binding; input Ift46 [physical interaction: PMID 17312020]
- Ift88 has protein binding; input C2cd3 [physical interaction: PMID 24469809]
Other statements:
- Ift88 (located in acrosomal membrane (part of spermatid)) [direct assay: PMID 21337470]
- Ift88 (located in axonemal basal plate) [direct assay: PMID 24302887]
- Ift88 (located in axoneme (part of ependymal cell; part of brain)) [direct assay: PMID 11251073]
- Ift88 (located in axoneme (part of epithelial layer of efferent duct; part of ciliated cell)) [direct assay: PMID 11251073]
- Ift88 (located in axoneme (part of lung epithelium; part of ciliated cell)) [direct assay: PMID 11251073]
- Ift88 (located in axoneme (part of organ of Corti)) [direct assay: PMID 18066062]
- Ift88 (located in axoneme (part of photoreceptor layer; part of photoreceptor cell)) [direct assay: PMID 20368623]
- Ift88 (located in axoneme) [direct assay: PMID 24302887]
- Ift88 (located in centriole) [direct assay: PMID 24469809]
- Ift88 (located in centrosome (part of fibroblast)) [direct assay: PMID 25564561]
- Ift88 (located in centrosome) [direct assay: PMID 19253336]
- Ift88 (located in ciliary basal body (part of brain; part of ependymal cell)) [direct assay: PMID 11251073]
- Ift88 (located in ciliary basal body (part of ciliated cell; part of epithelial layer of efferent duct)) [direct assay: PMID 11251073]
- Ift88 (located in ciliary basal body (part of ciliated cell; part of lung epithelium)) [direct assay: PMID 11251073]
- Ift88 (located in ciliary basal body (part of fibroblast)) [direct assay: PMID 23955340]
- Ift88 (located in ciliary basal body) [direct assay: PMID 11854326]
- Ift88 (located in ciliary base (part of fibroblast)) [direct assay: PMID 21653639]
- Ift88 (located in ciliary base) [direct assay: PMID 16775004]
- Ift88 (located in ciliary tip (part of embryonic stem cell)) [direct assay: PMID 19654211]
- Ift88 (located in ciliary tip (part of fibroblast)) [direct assay: PMID 23955340]
- Ift88 (located in ciliary tip) [direct assay: PMID 16775004]
- Ift88 (located in cilium (part of endothelial cell; part of aorta)) [direct assay: PMID 18285569]
- Ift88 (located in cilium (part of neural tube)) [direct assay: PMID 20159594]
- Ift88 (located in cilium (part of neural tube)) [direct assay: PMID 22689656]
- Ift88 (located in cilium (part of skeletal muscle myoblast)) [direct assay: PMID 24927541]
- Ift88 (located in cilium) [direct assay: PMID 27727273]
- Ift88 (located in kinocilium (part of organ of Corti)) [direct assay: PMID 18066062]
- Ift88 (located in motile cilium (part of gut endoderm)) [direct assay: PMID 18590716]
- Ift88 (located in motile cilium (part of neural tube)) [direct assay: PMID 18590716]
- Ift88 (located in non-motile cilium (part of limb bud)) [direct assay: PMID 16254602]
- Ift88 (located in non-motile cilium (part of limb ectoderm)) [direct assay: PMID 16254602]
- Ift88 (located in non-motile cilium (part of limb mesenchyme)) [direct assay: PMID 16254602]
- Ift88 (located in outer acrosomal membrane) [sequence orthology: GO_REF:0000008]
- Ift88 (located in photoreceptor connecting cilium (part of photoreceptor layer; part of photoreceptor cell)) [direct assay: PMID 20368623]
- Ift88 (located in trans-Golgi network) [sequence orthology: GO_REF:0000008]
- Ift88 (part of intraciliary transport particle B (part of gonadtroph)) [direct assay: PMID 23810713]
- Ift88 (part of intraciliary transport particle B (part of metanephros)) [direct assay: PMID 12821668]
- Ift88 (part of intraciliary transport particle B (part of retina)) [direct assay: PMID 12821668]
- Ift88 (part of intraciliary transport particle B (part of testis)) [direct assay: PMID 12821668]
- Ift88 (part of intraciliary transport particle B) [direct assay: PMID 19253336]